Overview of RELATCH framework for predicting metabolic flux distributions in perturbed microbial systems
RELATCH: relative optimality in metabolic networks explains robust metabolic and regulatory responses to perturbations. Joonhoon Kim, et al. Genome Biol. 2012;13(9):R78-R78. PMC3506949, F1

Overview of RELATCH framework for predicting metabolic flux distributions in perturbed microbial systems. (a) The metabolic flux distribution (w) and enzyme contributions (Wenz) in a reference state are first estimated using metabolic flux analysis (MFA), physiological measurements, and gene expression data. Variables are shown in bold blue letters and experimental measurements are shown in plain letters. (b) The metabolic flux distribution (v) in a perturbed state is predicted by minimizing the relative flux changes and latent pathway activation from the reference state. Two parameters are used to represent the extent of adaptation to perturbations, a penalty for latent pathway activation (α) and a limit on contribution increase in active enzymes (γ). (c) An illustrative example of using RELATCH to predict the effects of deleting an isozyme, where contributions of two isozymes are shown in green.
